RAB11A (Homo sapiens): relations recorded in PhosphoSitePlus

RAB11A has its phosphorylation controlled by PRKCB [PMID 22188018, 28696251]; PRKCE [PMID 22188018, 28696251].